Relations of Homo sapiens LINC00302 in Comparative Toxicogenomics Database, through Pathway Commons

LINC00302 is affected by Lactic Acid [PMID 30851411]; nickel atom [PMID 24768652]; pentanal [PMID 26079696].